Complex: CASR-GABBR1a complex
Species: Homo sapiens
Database: CORUM
Description: Coexpressing CASR and GABBR1 in HEK293 cells suppressed the total cellular and cell surface expression of CASR and inhibited phospholipase C activation in response to high extracellular calcium. Coexpressing CASR with GABBR1 or -R2 enhanced the total cellular and cell surface expression of the GABBR1 or R2, respectively. CASR and GABBR subunits can form heteromeric complexes in cells, and their interactions affect cell surface expression and signaling of CASR, which may contribute to extracellular calcium-dependent receptor activation in target tissues (PMID: 17591780). GABBR1a and R1b are two alternatively spliced forms of GABBR1, which bind the same ligands and activate the same signaling responses (PMID: 17591780).
Functions: G protein-coupled receptor signaling pathway; gamma-aminobutyric acid signaling pathway; calcium-mediated signaling; calcium ion homeostasis
Cell line: HEK293 cells
Purification: coimmunoprecipitation
Reference: PMID 17591780

Subunits (2):
- CASR (calcium sensing receptor): Extracellular calcium-sensing receptor
- GABBR1 (gamma-aminobutyric acid type B receptor subunit 1): Gamma-aminobutyric acid type B receptor subunit 1
